Text mining of the figure suggests these Homo sapiens genes: IL2RB, JAK1, JAK3, STAT1, STAT6, STAT3, IL13RA2, IL17RB, JAK2, TYK2, STAT4

Caption: ILs mitigating AKI progression. This figure illustrates the mechanisms by which various IL families inhibit the progression of AKI. (A) IL-1 family: Signaling pathways involving IL-37, highlighting its interaction with IL-18Rα and IL-1R8 receptors. (B) IL-2 family: Signaling pathways of IL-2 and IL-15 through their interactions with IL-2Rβ and γc receptors, resulting in JAK1/JAK3 activation and downstream STAT1/STAT3/STAT5 and PI3K/Akt pathways. (C) IL-12 family: Signaling pathways of IL-27 and IL-35, showing their interactions with JAK2/TYK2 and STAT1/STAT3/STAT4 pathways. (D) IL-10 family: Role of IL-10 in inhibiting AKI progression through its interaction with IL-10R1 and IL-10R2 receptors, activating JAK1/TYK2 and downstream STAT1/STAT3/STAT5 pathways. (E) IL-17 family: Signaling pathways of IL-17E, showing its interaction with IL-17RA and IL-17RB receptors, leading to activation of TRAF, MAPK, TAK1, AP-1, and NF-κB pathways. (F) Overview of AKI inhibition: To summarize the overall process, cytokines such as IL-2, IL-10, IL-27, IL-35, and IL-37 mitigate inflammation by inhibiting pro-inflammatory cytokines and ROS. Meanwhile, IL-2, IL-15, and IL-35 regulate the development of Tregs, while IL-17E allows macrophages to change from a pro-inflammatory M1 phenotype to an anti-inflammatory M2 phenotype and ILC2s. These concerted actions collectively facilitate the resolution of inflammation and promote tissue repair. Figure created with BioRender.com
Paper: Mechanisms Underlying the Impact of Interleukin Family on Acute Kidney Injury: Pathogenesis, Progression, and Therapy. Yuwei Ji, et al. Research (Wash D C). 2025 Jun 13;8(NA). PMC12163381, F3
Pathway figure: ILs mitigating AKI progression
